Curated chemical-gene interactions, Comparative Toxicogenomics Database
Organism: Homo sapiens

Interactions in context:
- [the compound co-treated with Silymarin] affects the activity of CASP1 protein (PMID 25903262)
- [the compound co-treated with Silymarin co-treated with Melatonin analog] affects the activity of CASP1 protein (PMID 25903262)
- [the compound co-treated with Silymarin co-treated with Melatonin analog] affects the activity of CASP3 protein (PMID 25903262)
- [the compound co-treated with Silymarin] affects the activity of G6PD protein (PMID 25903262)
- [the compound co-treated with Silymarin co-treated with Melatonin analog] affects the activity of G6PD protein (PMID 25903262)
- [the compound co-treated with Silymarin] affects the activity of GSR protein (PMID 25903262)
- [the compound co-treated with Silymarin co-treated with Melatonin analog] affects the activity of GSR protein (PMID 25903262)

Effects on cell and tissue processes:
- [the compound co-treated with Silymarin] affects glutathione peroxidase activity, in Liver (PMID 25903262)
- [the compound co-treated with Silymarin co-treated with Melatonin analog] affects glutathione peroxidase activity, in Liver (PMID 25903262)

Compound: essential 303 forte (MeSH C011246)
